Reaction catalysed:
- Endonucleolytic cleavage to 5'-phosphodinucleotide and 5'-phosphooligonucleotide end-products
Cofactors recorded on its proteins: Mg(2+) (13), Ca(2+) (12)

Swiss-Prot proteins (18 in 18 organisms):
- Acidaminococcus sp. (strain BV3L6): cas12a (U2UMQ6)
- Bos taurus (Bovine): DNASE1 (P00639)
- Buchnera aphidicola subsp. Acyrthosiphon pisum (strain APS) (Acyrthosiphon pisum symbiotic bacterium): endA (P57487)
- Buchnera aphidicola subsp. Baizongia pistaciae (strain Bp): endA (Q89AD7)
- Canis lupus familiaris (Dog) (Canis familiaris): DNASE1 (Q767J3)
- Equus caballus (Horse): DNASE1 (Q4AEE3)
- Escherichia coli (strain K12): endA (P25736)
- Francisella tularensis subsp. novicida (strain ATCC 15482 / CCUG 33449 / U112): cas12a (A0Q7Q2)
- Gallus gallus (Chicken): DNASE1 (Q9YGI5)
- Homo sapiens (Human): DNASE1 (P24855)
- Mus musculus (Mouse): Dnase1 (P49183)
- Oreochromis mossambicus (Mozambique tilapia) (Tilapia mossambica): dnase1 (O42446)
- Oryctolagus cuniculus (Rabbit): DNASE1 (O18998)
- Ovis aries (Sheep): DNASE1 (P11937)
- Pseudomonas aeruginosa (strain ATCC 15692 / DSM 22644 / CIP 104116 / JCM 14847 / LMG 12228 / 1C / PRS 101 / PAO1): tse7 (Q9I733)
- Rattus norvegicus (Rat): Dnase1 (P21704)
- Streptococcus dysgalactiae subsp. equisimilis (Streptococcus equisimilis): sdc (P26295)
- Sus scrofa (Pig): DNASE1 (P11936)

This is EC 3.1.21.1, deoxyribonuclease I.
Other names: DNase; pancreatic DNase; thymonuclease
Class: Hydrolases (EC 3.-.-.-) > Acting on ester bonds (EC 3.1.-.-) > Endodeoxyribonucleases producing 5'-phosphomonoesters (EC 3.1.21.-)
Comments:
- Preference for double-stranded DNA.
- Similar enzymes: streptococcal DNase (streptodornase), T4 endonuclease II, T7 endonuclease II, Escherichia coli endonuclease I, 'nicking' nuclease of calf thymus, colicin E2 and E3.
- Formerly EC 3.1.4.5.
